EC 3.4.23.39: plasmepsin II (BRENDA) (part 3 of 7)
Reaction: Hydrolysis of the bonds linking certain hydrophobic residues in hemoglobin or globin. Also cleaves the small molecule substrates such as Ala-Leu-Glu-Arg-Thr-Phe!Phe(NO2)-Ser-Phe-Pro-Thr
Inhibitors (-) in Plasmodium falciparum: N-[[5-(2,5-dichlorophenyl)furan-2-yl]methyl]-N-[1-(3-methylbutyl)piperidin-4-yl]-4-pentylbenzamide [Boss 2006, Huizing 2015]; N-[[5-(3,4-dichlorophenyl)furan-2-yl]methyl]-N-[1-(3-methylbutyl)piperidin-4-yl]-4-pentylbenzamide [Boss 2006, Huizing 2015]; N-[[5-(4-chlorophenyl)isoxazol-3-yl]methyl]-N-[1-(3-methylbutyl)piperidin-4-yl]-4-pentylbenzamide [Boss 2006]; (3S,4S)-N-butyl-3-hydroxy-6-methyl-4-((2S,3S)-3-methyl-2-(2-(naphthalen-2-yloxy)acetamido)pentanamido)heptanamide [DellAgli 2006]; (S)-propyl 6-(tert-butoxycarbonylamino)-2-((S)-2-(4-(4-((2S,3S)-1-((3S,4S)-1-(butylamino)-3-hydroxy-6-methyl-1-oxoheptan-4-ylamino)-3-methyl-1-oxopentan-2-ylcarbamoyl)phenoxy)benzamido)-4-methylpentanamido)hexanoate (not cytotoxic against human fibroblasts at 0.100 mM and are highly selective for plasmepsins vs human cathepsin D) [DellAgli 2006]; (S)-propyl 6-amino-2-((S)-2-(4-(4-((2S,3S)-1-((3S,4S)-1-(butylamino)-3-hydroxy-6-methyl-1-oxoheptan-4-ylamino)-3-methyl-1-oxopentan-2-ylcarbamoyl)phenoxy)benzamido)-4-methylpentanamido)hexanoate [DellAgli 2006]; N-((2S)-1-((2S)-6-amino-1-(4-(6-methoxyquinolin-8-ylamino)pentylamino)-1-oxohexan-2-ylamino)-1-oxopropan-2-yl)-4-(4-((2S,3S)-1-((3S,4S)-1-(butylamino)-3-hydroxy-6-methyl-1-oxoheptan-4-ylamino)-3-methyl-1-oxopentan-2-ylcarbamoyl)phenoxy)benzamide [DellAgli 2006]; N-((2S,3S)-1-((3S,4S)-1-(butylamino)-3-hydroxy-6-methyl-1-oxoheptan-4-ylamino)-3-methyl-1-oxopentan-2-yl)-4-(4-((2S)-1-((2S)-1-(4-(6-methoxyquinolin-8-ylamino)pentylamino)-1-oxopropan-2-ylamino)-1-oxopropan-2-ylcarbamoyl)phenoxy)benzamide [DellAgli 2006]; N-((2S,3S)-1-((3S,4S)-1-(butylamino)-3-hydroxy-6-methyl-1-oxoheptan-4-ylamino)-3-methyl-1-oxopentan-2-yl)-4-(4-((2S)-1-((2S)-1-(4-(6-methoxyquinolin-8-ylamino)pentylamino)-1-oxopropan-2-ylamino)-4-methyl-1-oxopentan-2-ylcarbamoyl)phenoxy)benzamide (not cytotoxic against human fibroblasts at 0.100 mM and are highly selective for plasmepsins vs human cathepsin D) [DellAgli 2006]; N-((2S,3S)-1-((3S,4S)-1-(butylamino)-3-hydroxy-6-methyl-1-oxoheptan-4-ylamino)-3-methyl-1-oxopentan-2-yl)-4-(4-((2S)-1-((2S)-1-(4-(6-methoxyquinolin-8-ylamino)pentylamino)-4-methyl-1-oxopentan-2-ylamino)-4-methyl-1-oxopentan-2-ylcarbamoyl)phenoxy)benzamid [DellAgli 2006]; N-((2S,3S)-1-((3S,4S)-1-(butylamino)-3-hydroxy-6-methyl-1-oxoheptan-4-ylamino)-3-methyl-1-oxopentan-2-yl)-4-(4-((2S)-1-(4-(6-methoxyquinolin-8-ylamino)pentylamino)-4-methyl-1-oxopentan-2-ylcarbamoyl)phenoxy)benzamide (not cytotoxic against human fibroblasts at 0.100 mM and are highly selective for plasmepsins vs human cathepsin D) [DellAgli 2006]
Inhibitors (-) in Plasmodium falciparum: N-((2S,3S)-1-((3S,4S)-1-(butylamino)-3-hydroxy-6-methyl-1-oxoheptan-4-ylamino)-3-methyl-1-oxopentan-2-yl)-4-(4-(4-(6-methoxyquinolin-8-ylamino)pentylcarbamoyl)phenoxy)benzamide [DellAgli 2006]; tert-butyl (5S)-5-((S)-2-(4-(4-((2S,3S)-1-((3S,4S)-1-(butylamino)-3-hydroxy-6-methyl-1-oxoheptan-4-ylamino)-3-methyl-1-oxopentan-2-ylcarbamoyl)phenoxy)benzamido)-4-methylpentanamido)-6-(4-(6-methoxyquinolin-8-ylamino)pentylamino)-6-oxohexylcarbamate [DellAgli 2006]; 2,3,4,7-tetrahydro-1H-azepine-3,5-diyldimethanediyl bis(4-aminobenzoate) (Ki value for human cathepsin D 0.142 mM) [Luksch 2008]; [5-([[(4-bromophenyl)carbonyl]oxy]methyl)-2,3,4,7-tetrahydro-1H-azepin-3-yl]methyl 4-aminobenzoate (Ki value for human cathepsin D 0.165 mM) [Luksch 2008]; [6-([[(4-aminophenyl)carbonyl]oxy]methyl)-2,5,6,7-tetrahydro-1H-azepin-4-yl]methyl 7aH-indole-3-carboxylate (Ki value for human cathepsin D above 0.1 mM) [Luksch 2008]; [6-([[(4-aminophenyl)carbonyl]oxy]methyl)-2,5,6,7-tetrahydro-1H-azepin-4-yl]methyl naphthalene-1-carboxylate (Ki value for human cathepsin D 0.262 mM) [Luksch 2008]; [6-([[(4-nitrophenyl)carbonyl]oxy]methyl)-2,5,6,7-tetrahydro-1H-azepin-4-yl]methyl naphthalene-1-carboxylate (Ki value for human cathepsin D 0.051 mM) [Luksch 2008]; (R)-N-[(1S,2R)-2-hydroxyindan-1-yl]-3-[(2S,3S)-3-(2,6-dimethyl-4-(pyridine-2-ylmethyl)amino-phenoxyacetyl)amino-2-hydroxy-4-phenylbutanoyl]-5,5-dimethyl-1,3-thiazolidine-4-carboxamide (anti-malarial activity, EC50 value 0.00030 mM) [Hidaka 2008]; (R)-N-[(1S,2R)-2-hydroxyindan-1-yl]-3-[(2S,3S)-3-(2,6-dimethyl-4-(pyridine-4-ylmethyl)amino-phenoxyacetyl)amino-2-hydroxy-4-phenylbutanoyl]-5,5-dimethyl-1,3-thiazolidine-4-carboxamide (anti-malarial activity, EC50 value 0.00049 mM) [Hidaka 2008]; (R)-N-[(1S,2R)-2-hydroxyindan-1-yl]-3-[(2S,3S)-3-(2,6-dimethyl-4-ethylamino-phenoxyacetyl)amino-2-hydroxy-4-phenylbutanoyl]-5,5-dimethyl-1,3-thiazolidine-4-carboxamide (anti-malarial activity, EC50 value 0.00072 mM) [Hidaka 2008]; (R)-N-[(1S,2R)-2-hydroxyindan-1-yl]-3-[(2S,3S)-3-(2,6-dimethyl-4-methylamino-phenoxyacetyl)amino-2-hydroxy-4-phenylbutanoyl]-5,5-dimethyl-1,3-thiazolidine-4-carboxamide (anti-malarial activity, EC50 value 0.00045 mM) [Hidaka 2008]; (R)-N-[(1S,2R)-2-hydroxyindan-1-yl]-3-[(2S,3S)-3-(4-hydroxymethylphenoxyacetyl)amino-2-hydroxy-4-phenylbutanoyl]-5,5-dimethyl-1,3-thiazolidine-4-carboxamide (anti-malarial activity, EC50 value 0.0011 mM) [Hidaka 2008]; extract from Plexaura homomalla (black sea rod, extract contains a reversible tight-binding inhibitor) [Ramirez 2009]
Inhibitors (-) in Plasmodium falciparum: extract from Xestospongia muta (giant barrel sponge, extract contains a reversible tight-binding inhibitor) [Ramirez 2009]; generation of an affinity matrix for purification of natural inhibitors by immobilization of the recombinant proenzyme to N-hydroxysuccinimide-activated Sepharose and the activation of the immobilized enzyme by incubation at pH 4.4 and 37°C. The matrices are useful in the affinity purification of the inhibitory activity detected in marine invertebrates, such as Xestospongia muta, giant barrel sponge, and the gorgonian seafan coral Plexaura homomalla, with increases of 10.2- and 5.9fold in the specific inhibitory activity, respectively [Ramirez 2009]; (1Z)-N'-{[(4-chloro-3,5-dimethylphenoxy)acetyl]oxy}-2-(3,4-dimethoxyphenyl)ethanimidamide [Degliesposti 2009]; 2-(1,3-benzothiazol-2-ylamino)-N-(2-chlorophenyl)-6-oxo-1,4,5,6tetrahydro-4-pyrimidinecarboxamide [Degliesposti 2009]; 2-(1-naphthyl)-N'-[(4-nitrobenzoyl)oxy]ethanimidamide [Degliesposti 2009]; 2-([N-(2,3-dihydro-1,4-benzodioxin-6-yl)-N-(methylsulfonyl)glycyl]amino)-N-isobutylbenzamide [Degliesposti 2009]; 2-anilino-3-chloro-N-phenyl-4-(phenylimino)-2-butenamide [Degliesposti 2009]; 2-anilino-4-(3-furyl)-6-oxo-N-phenyl-1-cyclohexene-1-carboxamide [Degliesposti 2009]; 3-chloro-N-([2-(2-methoxybenzoyl)hydrazino]carbonothioyl)-1-benzothiophene-2-carboxamide [Degliesposti 2009]; 4-amino-N'-(benzyloxy)-N-(2-methylphenyl)-1,2,5-oxadiazole-3carboximidamide [Degliesposti 2009]; 4-amino-N'-(benzyloxy)-N-(4-methylphenyl)-1,2,5-oxadiazole-3carboximidamide [Degliesposti 2009]; 4-amino-N'-[(2,4-dichlorobenzyl)oxy]-N-(2-methylphenyl)-1,2,5oxadiazole-3-carboximidamide [Degliesposti 2009]; 4-amino-N'-[(2-methyl-1-naphthyl)methoxy]-1,2,5-oxadiazole-3carboximidamide [Degliesposti 2009]; 4-methoxy-N-(2-[5-(2-nitrophenyl)-2-furyl]-1-([(4-pyridinylmethyl)amino]carbonyl)vinyl)benzamide [Degliesposti 2009]; 6-((2-[(5-chloro-2-methoxyphenyl)amino]-2-oxoethyl)thio)-5-cyano-N-(2-methoxyphenyl)-2-methyl-4-phenyl-1,4-dihydro-3-pyridinecarboxamide [Degliesposti 2009]; 6-bromo-2,3,4,9-tetrahydro-1H-carbazol-1-one Nphenylthiosemicarbazone [Degliesposti 2009]; N',N'''-1,2-phenylenebis[N-(3-chlorophenyl)urea] [Degliesposti 2009]; N'-[(4-methoxy-3-nitrobenzoyl)oxy]-2-(1-naphthyl)ethanimidamide [Degliesposti 2009]; N,N'-([(4,6-dimethyl-2-quinazolinyl)amino]methylylidene)dipropanamide [Degliesposti 2009]; N-((2,3-dihydro-1,4-benzodioxin-6-ylamino)[(6-methyl-4-oxo-1,4-dihydro-2-pyrimidinyl)amino]methylene)benzamide [Degliesposti 2009]
Inhibitors (-) in Plasmodium falciparum: N-((2,3-dihydro-1,4-benzodioxin-6-ylamino)[(6-oxo-4-propyl-1,6-dihydro-2-pyrimidinyl)amino]methylene)-4-methoxybenzamide [Degliesposti 2009]; N-(([2-(4-ethylphenyl)-6-methyl-2H-1,2,3-benzotriazol-5-yl]amino)carbonothioyl)-2-nitrobenzamide [Degliesposti 2009]; N-(([6-methyl-2-(4-methylphenyl)-2H-1,2,3-benzotriazol-5-yl]amino)carbonothioyl)-2-nitrobenzamide [Degliesposti 2009]; N-(1,3-benzodioxol-5-ylmethyl)-N'-[4-(2-oxo-2H-chromen-3-yl)-1,3thiazol-2-yl]succinamide [Degliesposti 2009]; N-(2-([3-(1,3-benzodioxol-5-yl)-3-oxo-1-propen-1-yl]amino)phenyl)-4-nitrobenzenesulfonamide [Degliesposti 2009]; N-(2-methoxyphenyl)-2-(5H-[1,2,4]triazino[5,6-b]indol-3ylthio)butanamide [Degliesposti 2009]; N-(3,4-dichlorophenyl)-2-[(4,6-dimethyl-2-pyrimidinyl)amino]3a,4,5,6,7,7a-hexahydro-1H-benzimidazole-1-carboxamide [Degliesposti 2009]; N-(3,4-dimethylphenyl)-N'-(imino[(4,6,7-trimethyl-2-quinazolinyl)amino]methyl)thiourea [Degliesposti 2009]; N-(amino[(4,6-dimethyl-2-quinazolinyl)amino]methylene)-2-(4-chlorophenyl)acetamide [Degliesposti 2009]; N-([(2,4-dimethylphenyl)amino][(4-oxo-1,4,5,6,7,8-hexahydro-2-quinazolinyl)amino]methylene)benzamide [Degliesposti 2009]; N-benzyl-2-([3-(3-nitrophenyl)acryloyl]amino)benzamide [Degliesposti 2009]; N-[(cyclopentylamino)carbonothioyl]-4-ethoxy-3-nitrobenzamide [Degliesposti 2009]; 1-[2-hydroxy-3-(1,2,3,4,5,6,7,8-octahydrophenanthren-9-yloxy)propyl]-4-(3-methoxyphenyl)piperazin-1-ium [Friedman 2009]; 3,5,12-trihydroxy-3-(hydroxyacetyl)-10-methoxy-6,11-dioxo-1,2,3,4,5a,6,11,11a-octahydrotetracen-1-yl 3,4-di-O-acetyl-2,6-dideoxyhexopyranoside [Friedman 2009]; 3-[3-(4-chlorophenyl)-3-hydroxy-3-phenylpropyl]-3-azoniabicyclo[4.2.1]nonane [Friedman 2009]; 5-[bis[(benzyloxy)carbonyl]amino]-6-[[1-hydrazinyl-3-(4-hydroxyphenyl)-1-oxopropan-2-yl]amino]-6-oxohexan-1-aminium [Friedman 2009]; N,N-dibutyl-3-(1,4-dihydronaphthalen-1-yl)-3-hydroxybutan-1-aminium [Friedman 2009]; N-butyl-N-[2-[6-chloro-3-(3,4-dichlorophenyl)naphthalen-1-yl]-2-hydroxyethyl]butan-1-aminium [Friedman 2009]; N-hexyl-N-[2-hydroxy-2-(1,2,3,4-tetrahydrophenanthren-9-yl)ethyl]hexan-1-aminium [Friedman 2009]; N-hexyl-N-[2-hydroxy-2-(phenanthren-9-yl)ethyl]hexan-1-aminium [Friedman 2009]; N-[2-hydroxy-2-(1,2,3,4-tetrahydrophenanthren-9-yl)ethyl]-4-methyl-N-(4-methylpentyl)pentan-1-aminium [Friedman 2009]; N-[2-hydroxy-2-(1,2,3,4-tetrahydrophenanthren-9-yl)ethyl]-N-pentylpentan-1-aminium [Friedman 2009]; N-[3-(2,7-dichloro-9H-fluoren-4-yl)-3-hydroxypropyl]-N-pentylpentan-1-aminium [Friedman 2009]
Inhibitors (-) in Plasmodium falciparum: N-[3-(9H-fluoren-2-yl)-3-hydroxypropyl]-N-pentylpentan-1-aminium [Friedman 2009]; N-[3-[1,3-dichloro-6-(trifluoromethyl)phenanthren-9-yl]-3-hydroxypropyl]-N-pentylpentan-1-aminium [Friedman 2009]; (3S,4S)-pyrrolidine-3,4-diyl bis(3,3-dimethylbutanoate) [Luksch 2010]; (3S,4S)-pyrrolidine-3,4-diyl bis(3-methylbutanoate) [Luksch 2010]; (3S,4S)-pyrrolidine-3,4-diyl bis(naphthalen-1-ylacetate) [Luksch 2010, Huizing 2015]; (3S,4S)-pyrrolidine-3,4-diyl bis(naphthalen-2-ylacetate) [Luksch 2010]; (3S,4S)-pyrrolidine-3,4-diyl bis(phenylacetate) [Luksch 2010]; (3S,4S)-pyrrolidine-3,4-diyl dibenzoate [Luksch 2010, Huizing 2015]; (3S,4S)-pyrrolidine-3,4-diyl dicyclohexanecarboxylate [Luksch 2010]; N,N'-(3S,4S)-pyrrolidine-3,4-diylbis(N-benzyl-2-phenylacetamide) [Luksch 2010, Huizing 2015]; N-benzyl-2-bromo-N-[(4-[[2-(2,4-dichlorophenyl)ethyl](4-phenylbutanoyl)amino]pyrrolidin-3-yl)methyl]-4,5-dimethoxybenzamide [Luksch 2010]; N-benzyl-2-bromo-N-[(4-[[2-(2,4-dichlorophenyl)ethyl][3-(1,3-dioxo-1,3-dihydro-2H-isoindol-2-yl)propanoyl]amino]pyrrolidin-3-yl)methyl]-4,5-dimethoxybenzamide [Luksch 2010]; LCu(CH3COO)2 (copper(II) nanohybrid solids are synthesized and are shown to be capped by a bis(benzimidazole) diamide ligand (L)) [Mohapatra 2010]; LCuCl2 (copper(II) nanohybrid solids are synthesized and are shown to be capped by a bis(benzimidazole) diamide ligand (L)) [Mohapatra 2010]; N-((S)-1-(((2S,3S)-3-hydroxy-5-oxo-5-(((S)-1-oxo-3-phenyl-1-(prop-2-yn-1-ylamino)propan-2-yl)amino)-1-phenylpentan-2-yl)-amino)-3-methyl-1-oxobutan-2-yl)picolinamide [Gupta 2010]; N-((S)-1-(((2S,3S)-5-(((R)-1-(((S)-1-amino-4-methyl-1-oxopentan-2-yl)amino)-3-chloro-1-oxopropan-2-yl)amino)-3-hydroxy-5-oxo-1-phenylpentan-2-yl)amino)-3-methyl-1-oxobutan-2-yl)-picolinamide [Gupta 2010]; N-((S)-1-(((2S,3S)-5-(((S)-1-(((S)-1-amino-4-methyl-1-oxopentan-2-yl)amino)-1-oxopent-4-yn-2-yl)amino)-3-hydroxy-5-oxo-1-phenylpentan-2-yl)amino)-3-methyl-1-oxobutan-2-yl)-picolinamide [Gupta 2010]; N-((S)-1-(((2S,3S)-5-(((S)-1-(((S)-1-amino-4-methyl-1-oxopentan-2-yl)amino)-3-cyano-1-oxopropan-2-yl)amino)-3-hydroxy-5-oxo-1-phenylpentan-2-yl)amino)-3-methyl-1-oxobutan-2-yl)picolinamide [Gupta 2010]; (1RS) 3,3-difluoro-N-[2-(2-naphthyl)ethyl]-4-oxo-N-(4-pentylphenyl)cyclohexanecarboxamide [Faeh 2009]; (1RS,4RS)-3,3-difluoro-4-hydroxy-N-[2-(2-naphthyl)ethyl]-N(4-pentylphenyl)cyclohexanecarboxamide [Faeh 2009]; (1SR,4RS)-3,3-difluoro-4-hydroxy-N-[2-(2-naphthyl)ethyl]-N(4-pentylphenyl)cyclohexanecarboxamide [Faeh 2009]
Inhibitors (-) in Plasmodium falciparum: 2-(2-naphthyl)-N-(4-pentylphenyl)-N-piperidin-4-ylacetamide hydrochloride [Faeh 2009]; N-(4-hexylphenyl)-2-(2-naphthyl)-N-piperidin-4-ylacetamide hydrochloride [Faeh 2009]; N-([(1RS)-3,3-difluoro-4-oxocyclohexyl]methyl)-2-(2-naphthyl)-N-(4-pentylphenyl)acetamide [Faeh 2009]; N-([(1RS)-3,3-difluoro-4-oxocyclopentyl]methyl)-2-(2-naphthyl)-N-(4-pentylphenyl)acetamide [Faeh 2009]; N-([(1RS,4RS)-3,3-difluoro-4-hydroxycyclohexyl]methyl)-2-(2-naphthyl)-N-(4-pentylphenyl)acetamide [Faeh 2009]; N-([(1RS,4SR)-3,3-difluoro-4-hydroxycyclohexyl]methyl)-2-(2-naphthyl)-N-(4-pentylphenyl)acetamide [Faeh 2009]; N-([(1SR,4RS)-3,3-difluoro-4-hydroxycyclopentyl]methyl)-2-(2-naphthyl)-N-(4-pentylphenyl)acetamide [Faeh 2009]; N-([(1SR,4SR)-3,3-difluoro-4-hydroxycyclopentyl]methyl)-2-(2-naphthyl)-N-(4-pentylphenyl)acetamide [Faeh 2009]; N-[(1SR,3RS)-4,4-difluoro-3-hydroxycyclohexyl]-2-(2-naphthyl)-N-(4-pentylphenyl)acetamide [Faeh 2009]; N-[(1SR,3SR)-4,4-difluoro-3-hydroxycyclohexyl]-2-(2-naphthyl)-N-(4-pentylphenyl)acetamide [Faeh 2009]; N-[4,4-difluoro-3-oxocyclohexyl]-2-(2-naphthyl)-N-(4-pentylphenyl)-acetamide [Faeh 2009]; pepstatin A (inhibits autoactivation) [Parr-Vasquez 2010]; 1-(4-chlorophenyl)-2-[2-(pyridin-2-yl)-1H-benzimidazol-1-yl]ethanone (IC50 700 nM for antiplasmodial activity) [Saify 2012]; 1-(4-nitrophenyl)-2-[2-(pyridin-2-yl)-1H-benzimidazol-1-yl]ethanone (IC50 2100 nM for antiplasmodial activity) [Saify 2012]; 1-(biphenyl-4-yl)-2-[2-(pyridin-2-yl)-1H-benzimidazol-1-yl]ethanone (highest antiplasmodial activity among compounds tested with IC50 of 160 nM) [Saify 2012]; (2R,3R,4S,6R)-6-[[(E)-2-(4-acetylphenyl)ethenyl]oxy]-2-[[(2E)-3-(4-acetylphenyl)prop-2-en-1-yl]oxy]-3,4-dihydroxy-N,N'-bis[(1S,2R)-2-hydroxy-2,3-dihydro-1H-inden-1-yl]heptanediamide (inhibitor candidate, designed according to inhibitor modeling. Selectivity index Ki value Cathepsin D to Ki value PlmII is 333) [Dali 2011]; N-[(2S,3S)-2-hydroxy-3-[(phenoxyacetyl)amino]-4-phenylbutyl]-N-[2-(4-methoxyphenyl)ethyl]piperidine-4-carboxamide (inhibitor candidate, designed according to inhibitor modeling. Selectivity index Ki value Cathepsin D to Ki value PlmII is 15) [Dali 2011]; N-[(2S,3S)-5-[[(2S)-1-[[(2S)-1-amino-4-methyl-1-oxopentan-2-yl]amino]-1-oxopropan-2-yl]amino]-1-[(4-bromobenzyl)oxy]-3-hydroxy-5-oxopentan-2-yl]-2,4,6-trifluorobenzamide (inhibitor candidate, designed according to inhibitor modeling. Selectivity index Ki value Cathepsin D to Ki value PlmII is above 400) [Dali 2011]
Inhibitors (-) in Plasmodium falciparum: artemisinin [Nerdy 2017]; gossypetin [Nerdy 2017]; hibiscetin [Nerdy 2017]; quercetin [Nerdy 2017]; KNI-10333 (nanomolar inhibition activity) [Mishra 2018]; KNI-10343 (nanomolar inhibition activity) [Mishra 2018]; KNI-10395 (nanomolar inhibition activity) [Mishra 2018]; KNI-10742 (nanomolar inhibition activity) [Mishra 2018]; KNI-10743 (nanomolar inhibition activity) [Mishra 2018]; (1R,2R,3R,4S)-3-[(4-butylphenyl)sulfonyl]-N-(naphthalen-2-ylmethyl)-7-azabicyclo[2.2.1]heptan-2-amine [Huizing 2015]; (1R,2R,3R,4S)-3-[(4-heptylphenyl)sulfonyl]-N-(naphthalen-2-ylmethyl)-7-azabicyclo[2.2.1]heptan-2-amine [Huizing 2015]; (1R,2R,3R,4S)-3-[(4-hexylphenyl)sulfonyl]-N-(naphthalen-2-ylmethyl)-7-azabicyclo[2.2.1]heptan-2-amine [Huizing 2015]; (1R,2R,3R,4S)-3-[[4-(2-cyclobutylethyl)phenyl]sulfonyl]-N-(naphthalen-2-ylmethyl)-7-azabicyclo[2.2.1]heptan-2-amine [Huizing 2015]; (1R,2R,3R,4S)-3-[[4-(2-cyclopentylethyl)phenyl]sulfonyl]-N-(naphthalen-2-ylmethyl)-7-azabicyclo[2.2.1]heptan-2-amine [Huizing 2015]; (1R,2R,3R,4S)-3-[[4-(3-cyclohexylpropyl)phenyl]sulfonyl]-N-(naphthalen-2-ylmethyl)-7-azabicyclo[2.2.1]heptan-2-amine [Huizing 2015]; (1R,2R,3R,4S)-3-[[4-(3-cyclopentylpropyl)phenyl]sulfonyl]-N-(naphthalen-2-ylmethyl)-7-azabicyclo[2.2.1]heptan-2-amine [Huizing 2015]; (1R,2R,3R,4S)-3-[[4-(3-ethoxypropyl)phenyl]sulfonyl]-N-(naphthalen-2-ylmethyl)-7-azabicyclo[2.2.1]heptan-2-amine [Huizing 2015]; (1R,2R,3R,4S)-3-[[4-(4,4-dimethylpentyl)phenyl]sulfonyl]-N-(naphthalen-2-ylmethyl)-7-azabicyclo[2.2.1]heptan-2-amine [Huizing 2015]; (1R,2R,3R,4S)-3-[[4-(4-fluorobutyl)phenyl]sulfonyl]-N-(naphthalen-2-ylmethyl)-7-azabicyclo[2.2.1]heptan-2-amine [Huizing 2015]; (1R,2R,3R,4S)-3-[[4-(4-methoxybutyl)phenyl]sulfonyl]-N-(naphthalen-2-ylmethyl)-7-azabicyclo[2.2.1]heptan-2-amine [Huizing 2015]; (1R,2R,3R,4S)-3-[[4-(6-fluorohexyl)phenyl]sulfonyl]-N-(naphthalen-2-ylmethyl)-7-azabicyclo[2.2.1]heptan-2-amine [Huizing 2015]; (1R,2R,3R,4S)-N-(naphthalen-2-ylmethyl)-3-[(4-pentylphenyl)sulfonyl]-7-azabicyclo[2.2.1]heptan-2-amine [Huizing 2015]; (1R,2R,3R,4S)-N-(naphthalen-2-ylmethyl)-3-[[4-(2-propoxyethyl)phenyl]sulfonyl]-7-azabicyclo[2.2.1]heptan-2-amine [Huizing 2015]; (1R,2R,3R,4S)-N-(naphthalen-2-ylmethyl)-3-[[4-(pentyloxy)phenyl]sulfonyl]-7-azabicyclo[2.2.1]heptan-2-amine [Huizing 2015]; (1R,2R,3R,4S,5R)-5-[(cyclobutylamino)methyl]-N-(naphthalen-2-ylmethyl)-3-[(4-pentylphenyl)sulfonyl]-7-azabicyclo[2.2.1]heptan-2-amine [Huizing 2015]; (1R,2R,3R,4S,5R)-5-[(cyclopentylamino)methyl]-N-(naphthalen-2-ylmethyl)-3-[(4-pentylphenyl)sulfonyl]-7-azabicyclo[2.2.1]heptan-2-amine [Huizing 2015]
Inhibitors (-) in Plasmodium falciparum: (1R,2R,3R,4S,6R)-6-[(cyclobutylamino)methyl]-N-(naphthalen-2-ylmethyl)-3-[(4-pentylphenyl)sulfonyl]-7-azabicyclo[2.2.1]heptan-2-amine [Huizing 2015]; (1R,2R,3R,4S,6R)-6-[(cyclopentylamino)methyl]-N-(naphthalen-2-ylmethyl)-3-[(4-pentylphenyl)sulfonyl]-7-azabicyclo[2.2.1]heptan-2-amine [Huizing 2015]; (1R,2R,3S,4S)-2,3-bis(naphthalen-2-ylmethoxy)-7-azabicyclo[2.2.1]heptane [Huizing 2015]; (1R,4S)-6-[2-(1,3-benzothiazol-2-ylsulfanyl)ethoxy]-7-(naphthalen-1-ylmethoxy)-1,2,3,4-tetrahydro-1,4-epiminonaphthalene [Huizing 2015]; (1R,4S)-6-[2-(1,3-benzothiazol-2-ylsulfanyl)ethoxy]-7-(naphthalen-2-ylmethoxy)-1,2,3,4-tetrahydro-1,4-epiminonaphthalene [Huizing 2015]; (1R,4S)-6-[2-(1,3-benzothiazol-2-ylsulfanyl)ethoxy]-7-[2-(naphthalen-1-yl)ethoxy]-1,2,3,4-tetrahydro-1,4-epiminonaphthalene [Huizing 2015]; (1R,4S)-6-[2-[(6-chloro-1,3-benzothiazol-2-yl)sulfanyl]ethoxy]-7-(naphthalen-1-ylmethoxy)-1,2,3,4-tetrahydro-1,4-epiminonaphthalene [Huizing 2015]; (1R,4S)-6-[2-[(6-chloro-1,3-benzothiazol-2-yl)sulfanyl]ethoxy]-7-(naphthalen-2-ylmethoxy)-1,2,3,4-tetrahydro-1,4-epiminonaphthalene [Huizing 2015]; (1R,4S)-6-[2-[(6-chloro-1,3-benzothiazol-2-yl)sulfanyl]ethoxy]-7-[2-(naphthalen-1-yl)ethoxy]-1,2,3,4-tetrahydro-1,4-epiminonaphthalene [Huizing 2015]; (1R,4S)-6-[3-(1,3-benzothiazol-2-ylsulfanyl)propyl]-7-(naphthalen-1-ylmethoxy)-1,2,3,4-tetrahydro-1,4-epiminonaphthalene [Huizing 2015]; (1R,4S)-6-[3-[(6-chloro-1,3-benzothiazol-2-yl)sulfanyl]propyl]-7-(naphthalen-1-ylmethoxy)-1,2,3,4-tetrahydro-1,4-epiminonaphthalene [Huizing 2015]; (1S)-3,3-difluoro-4,4-dihydroxy-N-(naphthalen-2-ylmethyl)-N-(4-pentylphenyl)cyclohexanecarboxamide [Huizing 2015]; (1S,2S,3R,4R)-2-([4-[3-(1,3-benzodioxol-5-yl)propyl]benzyl]oxy)-3-(naphthalen-2-ylmethoxy)-7-azabicyclo[2.2.1]heptane [Huizing 2015]; (1S,2S,3R,4R)-2-[(4-bromobenzyl)oxy]-3-(naphthalen-2-ylmethoxy)-7-azabicyclo[2.2.1]heptane [Huizing 2015]; (1Z)-(3,4-dimethoxyphenyl)-N'-[[(3,4,5-trichlorophenoxy)acetyl]oxy]ethanimidamide [Huizing 2015]; (5-[[(4-bromobenzoyl)oxy]methyl]-2,3,4,7-tetrahydro-1H-azepin-3-yl)methyl 4-aminobenzoate [Huizing 2015]; 1,2-diphenylhydrazine [Huizing 2015]; 1-(benzylamino)-3-(3,6-dichloro-9H-carbazol-9-yl)propan-2-ol [Huizing 2015]; 1-[3-chloro-6-(trifluoromethyl)phenanthren-9-yl]-3-(dibutylamino)propan-1-ol [Huizing 2015]; 1-[6-chloro-3-(3,4-dichlorophenyl)naphthalen-1-yl]-2-(dibutylamino)ethanol [Huizing 2015]; 2,2-diphenylacetohydrazide [Huizing 2015]; 2,3,4-trifluoro-N-([[1-(3-methylbutyl)piperidin-4-yl](4-pentylbenzoyl)amino]methyl)benzamide [Huizing 2015]
Inhibitors (-) in Plasmodium falciparum: 2-(dihexylamino)-1-(1,2,3,4-tetrahydrophenanthren-9-yl)ethanol [Huizing 2015]; 2-([2-[4-([[(1S,2S,3R,4R)-3-(naphthalen-2-ylmethoxy)-7-azabicyclo[2.2.1]hept-2-yl]oxy]methyl)phenoxy]ethyl]sulfanyl)-1,3-benzothiazole [Huizing 2015]; 2-methoxybenzohydrazide [Huizing 2015]; 2-nitrobenzohydrazide [Huizing 2015]; 2-[(Z)-1-(4-chlorophenyl)-2-[3-(pyridin-2-yl)isoquinolin-1-yl]ethenyl]hydrazine-1-carboximidothioic acid [Huizing 2015]; 2-[bis(4-methylpentyl)amino]-1-(1,2,3,4-tetrahydrophenanthren-9-yl)ethanol [Huizing 2015]; 3-amino-N-[(4S,6S,7S)-7-[[(2,6-dimethylphenoxy)acetyl]amino]-6-hydroxy-2-methyl-8-phenyloctan-4-yl]benzamide [Huizing 2015]; 4,4'-(hydrazine-1,2-diyl)dipyridine [Huizing 2015]; 4-amino-N'-(benzyloxy)-N-(2-methylphenyl)-1,2,5-oxadiazole-3-carboximidamide [Huizing 2015]; 4-amino-N'-[(2,4-dichlorophenyl)methoxy]-N-(2-methylphenyl)-1,2,5-oxadiazole-3-carboximidamide [Huizing 2015]; 4-amino-N-[(4S,6S,7S)-7-[[(2,6-dimethylphenoxy)acetyl]amino]-6-hydroxy-2-methyl-8-phenyloctan-4-yl]benzamide [Huizing 2015]; 4-methyl-N-[2-[2-(naphthalen-2-yl)hydrazinyl]phenyl]benzene-1-sulfonamide [Huizing 2015]; 5-[4-([(1S,2R,3R,4R)-3-[(naphthalen-2-ylmethyl)amino]-7-azabicyclo[2.2.1]hept-2-yl]sulfonyl)phenyl]pentan-1-ol [Huizing 2015]; 6-[4-([(1S,2R,3R,4R)-3-[(naphthalen-2-ylmethyl)amino]-7-azabicyclo[2.2.1]hept-2-yl]sulfonyl)phenyl]hex-5-yn-1-ol [Huizing 2015]; 6-[4-([(1S,2R,3R,4R)-3-[(naphthalen-2-ylmethyl)amino]-7-azabicyclo[2.2.1]hept-2-yl]sulfonyl)phenyl]hexan-1-ol [Huizing 2015]; butanehydrazide [Huizing 2015]; methyl [4'-([[1-(1H-imidazol-2-ylmethyl)piperidin-4-yl](4-pentylbenzoyl)amino]methyl)biphenyl-4-yl]acetate [Huizing 2015]; N',N''-[1,10-phenanthroline-2,9-diyldi(E)methylylidene]bis[N-(2-methylphenyl)pyridine-2-carbohydrazonamide] [Huizing 2015]; N'-(3,4-dimethylacridin-9-yl)-2-hydroxybenzohydrazide [Huizing 2015]; N'-(3,4-dimethylacridin-9-yl)-3-methylbenzohydrazide [Huizing 2015]; N'-(4-chlorophenyl)-N'-(2-[[(3-chlorophenyl)carbamoyl]amino]phenyl)urea [Huizing 2015]; N-(3,4-dichlorophenyl)-2-[(4,6-dimethylpyrimidin-2-yl)amino]-3a,4,5,6,7,7a-hexahydro-1H-benzimidazole-1-carboxamide [Huizing 2015]; N-(cyclopentylcarbamothioyl)-4-ethoxy-3-nitrobenzamide [Huizing 2015]; N-([5-[3,5-bis(trifluoromethyl)phenyl]furan-2-yl]methyl)-N-[1-(3-methylbutyl)piperidin-4-yl]-4-pentylbenzamide [Huizing 2015]; N-([[1-(3-methylbutyl)piperidin-4-yl](4-pentylbenzoyl)amino]methyl)-1-benzothiophene-2-carboxamide [Huizing 2015]; N-([[1-(3-methylbutyl)piperidin-4-yl](4-pentylbenzoyl)amino]methyl)pyridine-3-carboxamide [Huizing 2015]
Inhibitors (-) in Plasmodium falciparum: N-benzyl-2-bromo-N-[[4-([[3-(2,4-dichlorophenyl)propyl](3-phenylpropyl)amino]methyl)pyrrolidin-3-yl]methyl]-4,5-dimethoxybenzamide [Huizing 2015]; N-benzyl-2-bromo-N-[[4-([[3-(2,4-dichlorophenyl)propyl][2-(1,3-dioxo-1,3-dihydro-2H-isoindol-2-yl)ethyl]amino]methyl)pyrrolidin-3-yl]methyl]-4,5-dimethoxybenzamide [Huizing 2015]; N-[(3-ethyl-1,2-oxazol-5-yl)methyl]-N-[1-(3-methylbutyl)piperidin-4-yl]-4-pentylbenzamide [Huizing 2015]; N-[(E)-[(2,4-dimethylphenyl)amino][(4-oxo-1,4,5,6,7,8-hexahydroquinolin-2-yl)amino]methylidene]benzamide [Huizing 2015]; N-[1-(3-methylbutyl)piperidin-4-yl]-N-(2-[4-[methyl(2-methylquinolin-4-yl)amino]phenyl]ethyl)-4-pentylbenzamide [Huizing 2015]; N-[1-(3-methylbutyl)piperidin-4-yl]-N-[[methyl(pyridin-3-yl)amino]methyl]-4-pentylbenzamide [Huizing 2015]; N-[[(1S)-3,3-difluoro-4,4-dihydroxycyclohexyl]methyl]-N-(4-pentylphenyl)naphthalene-2-carboxamide [Huizing 2015]; N-[[5-(3,4-dimethoxybenzyl)-1,2,4-oxadiazol-3-yl]methyl]-N-[1-(3-methylbutyl)piperidin-4-yl]-4-pentylbenzamide [Huizing 2015]; N-[[5-(4-chlorophenyl)-1,2-oxazol-3-yl]methyl]-N-[1-(3-methylbutyl)piperidin-4-yl]-4-pentylbenzamide [Huizing 2015]; N2-(3-bromophenyl)-N-[4-[(phenylsulfanyl)methyl]phenyl]-N2-(phenylsulfonyl)glycinamide [Huizing 2015]; [5-[(benzoyloxy)methyl]-2,3,4,7-tetrahydro-1H-azepin-3-yl]methyl 4-aminobenzoate [Huizing 2015]; (2E)-2-[(2H-1,3-benzodioxol-5-yl)methylidene]hydrazine-1-carboximidamide [Rasina 2016]; 1-(diphenylmethyl)azetidin-3-ol [Rasina 2016]; 1-amino-3-(4-nitroanilino)propan-2-ol [Rasina 2016]; 1-phenyl-N-(propan-2-yl)methanesulfonamide [Rasina 2016]; 2-amino-3-[(oxolan-2-yl)methyl]quinazolin-4(3H)-one [Rasina 2016]; 2-amino-7-(4-butylphenyl)-3-[(5-phenyltetrahydrofuran-2-yl)methyl]quinazolin-4(3H)-one [Rasina 2016]; 2-amino-7-(4-pentylphenyl)-3-[(5-phenyltetrahydrofuran-2-yl)methyl]quinazolin-4(3H)-one [Rasina 2016]; 2-amino-7-phenyl-3-(tetrahydrofuran-2-ylmethyl)quinazolin-4(3H)-one [Rasina 2016]; 2-amino-7-phenyl-3-[(5-phenyltetrahydrofuran-2-yl)methyl]quinazolin-4(3H)-one [Rasina 2016]; 2-amino-7-[4-(4-phenylbutyl)phenyl]-3-[(5-phenyltetrahydrofuran-2-yl)methyl]quinazolin-4(3H)-one [Rasina 2016]; 4-(1,2-benzothiazol-3-yl)-N-methylpiperazine-1-carboxamide [Rasina 2016]; 4-(imidazo[2,1-b][1,3]thiazol-6-yl)aniline [Rasina 2016]; 5-methyl-N3-phenyl-1H-pyrazole-3,4-diamine [Rasina 2016]; LV-928 [Rasina 2016]; N-(2,5-dimethyl-1H-pyrrol-1-yl)-4-hydroxybenzamide [Rasina 2016]; N-(3-carbamoylthiophen-2-yl)thiophene-2-carboxamide [Rasina 2016]
Inhibitors (-) in Plasmodium falciparum: TCMDC-134674 [Rasina 2016]
Ki in Plasmodium falciparum: 0.000006 mM for (2R,3R,4R,5R)-N1,N6-bis[(1S,2R)-2-hydroxy-1-indanyl]-2,5-bis[(2E)-3-(4-acetylphenyl)-2-propenyloxy]-3,4-dihydroxyhexane-1,6-diamide (the best dual inhibitor for EC 3.4.23.38 and EC 3.4.23.39) [Ersmark 2004]; 0.0000089 mM for (2R,3R,4R,5R)-N1,N6-bis[(1S,2R)-2-hydroxy-1-indanyl]-2,5-bis[(2E,4E)-5-(methoxycarbonyl)-pent-2,4-dienyloxy]-3,4-dihydroxyhexane-1,6-diamide [Ersmark 2004]; 0.000011 mM for N-[1-Benzyl-3-(2-biphenyl-4-yl-1-carbamoyl-ethylamino)-2-hydroxy-propyl]-2-(3-1H-indol-3-yl-propionylamino)-3-methyl-butyramide [Ersmark 2004]; 0.000013 mM for (2R,3R,4R,5R)-N1,N6-bis[(1S,2R)-2-hydroxy-1-indanyl]-2,5-bis[(2E)-3-(2,4-dimethoxy-3,5-pyrimidin)-2-propenyl-oxy]-3,4-dihydroxyhexane-1,6-diamide [Ersmark 2004]; 0.000014 mM for (2R,3R,4R,5R)-N1,N6-bis[(1S,2R)-2-hydroxy-1-indanyl]-2,5-bis[(2E)-3-(3,4-methylenedioxyphenyl)-2-propenyloxy]-3,4-dihydroxyhexane-1,6-diamide [Ersmark 2004]; 0.000015 mM for (2R,3R,4R,5R)-N1,N6-bis[(1S,2R)-2-hydroxy-1-indanyl]-2,5-bis[(2E)-3-(3-thienyl)-2-propenyloxy]-3,4-dihydroxyhexane-1,6-diamide [Ersmark 2004]; 0.000015 mM for (2R,3R,4R,5R)-N1,N6-bis[(1S,2R)-2-hydroxy-1-indanyl]-2,5-bis[(2E,4E)-5-phenyl-pentadienyloxy]-3,4-dihydroxyhexane-1,6-diamide [Ersmark 2004]; 0.000029 mM for (2R,3R,4R,5R)-N1,N6-bis[(1S,2R)-2-hydroxy-1-indanyl]-2,5-bis[(2E)-3-phenyl-2-propenyloxy]-3,4-dihydroxyhexane-1,6-diamide [Ersmark 2004]; 0.000032 mM for (2R,3R,4R,5R)-N1,N6-bis[(1S,2R)-2-hydroxy-1-indanyl]-2,5-bis[(2E)-pent-2-en-4-ynyl]-3,4-dihydroxyhexane-1,6-diamide [Ersmark 2004]; 0.000041 mM for (2R,3R,4R,5R)-N1,N6-bis[(1S,2R)-2-hydroxy-1-indanyl]-2,5-bis[(2E)-5-phenyl-pent-2-en-4-ynyl]-3,4-dihydroxyhexane-1,6-diamide [Ersmark 2004]; 0.000047 mM for (2R,3R,4R,5R)-N1,N6-bis[(1S,2R)-2-hydroxy-1-indanyl]-2,5-bis[(2E)-3-bromo-2-propenyloxy]-3,4-dihydroxyhexane-1,6-diamide [Ersmark 2004]; 0.000059 mM for (2R,3R,4R,5R)-N1,N6-bis[(1S,2R)-2-hydroxy-1-indanyl]-2,5-bis[(2E)-3-(4-fluorophenyl)-2-propenyloxy]-3,4-dihydroxyhexane-1,6-diamide [Ersmark 2004]; 0.000085 mM for 2,5-Bis-benzyloxy-3,4-dihydroxy-hexanedioic acid bis-[(2-hydroxy-indan-1-yl)-amide] [Ersmark 2004]; 0.000096 mM for 2,5-Bis-allyloxy-3,4-dihydroxy-hexanedioic acid bis-[(2-hydroxy-indan-1-yl)-amide] [Ersmark 2004]; 0.000129 mM for (2R,3R,4R,5R)-N1,N6-bis[(1S,2R)-2-hydroxy-1-indanyl]-2,5-bis[(2E)-3-(4-tolyl)-2-propenyloxy]-3,4-dihydroxyhexane-1,6-diamide [Ersmark 2004]; 0.000181 mM for (2R,3R,4R,5R)-N1,N6-bis[(1S,2R)-2-hydroxy-1-indanyl]-2,5-bis[(2E)-3-(2,5-dimethyl-3,4-oxazol)-2-propenyloxy]-3,4-dihydroxyhexane-1,6-diamide [Ersmark 2004]

References:
[Ersmark 2004] Ersmark, K.; Feierberg, I.; Bjelic, S.; Hamelink, E.; Hackett, F.; Blackman, M.J.; Hulten, J.; Samuelsson, B.; Aqvist, J.; Hallberg, A. Potent inhibitors of the Plasmodium falciparum enzymes plasmepsin I and II devoid of cathepsin D inhibitory activity (2004), J. Med. Chem., 47, 110-122.
[Boss 2006] Boss, C.; Corminboeuf, O.; Grisostomi, C.; Meyer, S.; Jones, A.F.; Prade, L.; Binkert, C.; Fischli, W.; Weller, T.; Bur, D. Achiral, cheap, and potent inhibitors of plasmepsins I, II, and IV (2006), ChemMedChem, 1, 1341-1345.
[DellAgli 2006] DellAgli, M.; Parapini, S.; Galli, G.; Vaiana, N.; Taramelli, D.; Sparatore, A.; Liu, P.; Dunn, B.M.; Bosisio, E.; Romeo, S. High antiplasmodial activity of novel plasmepsins I and II inhibitors (2006), J. Med. Chem., 49, 7440-7449.
[Luksch 2008] Luksch, T.; Chan, N.S.; Brass, S.; Sotriffer, C.A.; Klebe, G.; Diederich, W.E. Computer-aided design and synthesis of nonpeptidic plasmepsin II and IV inhibitors (2008), ChemMedChem, 3, 1323-1336.
[Hidaka 2008] Hidaka, K.; Kimura, T.; Ruben, A.J.; Uemura, T.; Kamiya, M.; Kiso, A.; Okamoto, T.; Tsuchiya, Y.; Hayashi, Y.; Freire, E.; Kiso, Y. Antimalarial activity enhancement in hydroxymethylcarbonyl (HMC) isostere-based dipeptidomimetics targeting malarial aspartic protease plasmepsin (2008), Bioorg. Med. Chem., 16, 10049-10060.
[Ramirez 2009] Ramirez, A.R.; Guerra, Y.; Otero, A.; Garcia, B.; Berry, C.; Mendiola, J.; Hernandez-Zanui, A.; Chavez, M. Generation of an affinity matrix useful in the purification of natural inhibitors of plasmepsin II, an antimalarial-drug target (2009), Biotechnol. Appl. Biochem., 52, 149-157.
[Degliesposti 2009] Degliesposti, G.; Kasam, V.; Da Costa, A.; Kang, H.K.; Kim, N.; Kim, D.W.; Breton, V.; Kim, D.; Rastelli, G. Design and discovery of plasmepsin II inhibitors using an automated workflow on large-scale grids (2009), ChemMedChem, 4, 1164-1173.
[Friedman 2009] Friedman, R.; Caflisch, A. Discovery of plasmepsin inhibitors by fragment-based docking and consensus scoring (2009), ChemMedChem, 4, 1317-1326.
[Luksch 2010] Luksch, T.; Blum, A.; Klee, N.; Diederich, W.E.; Sotriffer, C.A.; Klebe, G. Pyrrolidine derivatives as plasmepsin inhibitors: binding mode analysis assisted by molecular dynamics simulations of a highly flexible protein (2010), ChemMedChem, 5, 443-454.
[Mohapatra 2010] Mohapatra, S.C.; Tiwari, H.K.; Singla, M.; Rathi, B.; Sharma, A.; Mahiya, K.; Kumar, M.; Sinha, S.; Chauhan, S.S. Antimalarial evaluation of copper(II) nanohybrid solids: inhibition of plasmepsin II, a hemoglobin-degrading malarial aspartic protease from Plasmodium falciparum (2010), J. Biol. Inorg. Chem., 15, 373-385.
[Gupta 2010] Gupta, D.; Yedidi, R.S.; Varghese, S.; Kovari, L.C.; Woster, P.M. Mechanism-based inhibitors of the aspartyl protease plasmepsin II as potential antimalarial agents (2010), J. Med. Chem., 53, 4234-4247.
[Faeh 2009] Faeh, C.; Hardegger, L.A.; Baitsch, L.; Schweizer, W.B.; Meyer, S.; Bur, D.; Diederich, F. New organofluorine building blocks: inhibition of the malarial aspartic proteases plasmepsin II and IV by alicyclic alpha,alpha-difluoroketone hydrates (2009), Org. Biomol. Chem., 7, 3947-3957.
[Parr-Vasquez 2010] Parr-Vasquez, C.L.; Yada, R.Y. Functional chimera of porcine pepsin prosegment and Plasmodium falciparum plasmepsin II (2010), Protein Eng. Des. Sel., 23, 19-26.
[Saify 2012] Saify, Z.S.; Azim, M.K.; Ahmad, W.; Nisa, M.; Goldberg, D.E.; Hussain, S.A.; Akhtar, S.; Akram, A.; Arayne, A.; Oksman, A.; Khan, I.A. New benzimidazole derivatives as antiplasmodial agents and plasmepsin inhibitors: Synthesis and analysis of structure-activity relationships (2012), Bioorg. Med. Chem. Lett., 22, 1282-1286.
[Dali 2011] Dali, B.; Keita, M.; Megnassan, E.; Frecer, V.; Miertus, S. Insight into selectivity of peptidomimetic inhibitors with modified statine core for plasmepsin II of Plasmodium falciparum over human Cathepsin D (2011), Chem. Biol. Drug Des., 79, 411-430.
[Nerdy 2017] Nerdy, N. In silico docking roselle (Hibiscus sabdariffa L.) calyces flavonoids as antimalarial against plasmepsin 1 and plasmepsin 2 (2017), Asian J. Pharm. Clin. Res., 10., 183 .
[Mishra 2018] Mishra, V.; Rathore, I.; Arekar, A.; Sthanam, L.K.; Xiao, H.; Kiso, Y.; Sen, S.; Patankar, S.; Gustchina, A.; Hidaka, K.; Wlodawer, A.; Yada, R.Y.; Bhaumik, P. Deciphering the mechanism of potent peptidomimetic inhibitors targeting plasmepsins - biochemical and structural insights (2018), FEBS J., 285, 3077-3096 .
[Huizing 2015] Huizing, A.P.; Mondal, M.; Hirsch, A.K. Fighting malaria structureguided discovery of nonpeptidomimetic plasmepsin inhibitors (2015), J. Med. Chem., 58, 5151-5163 .
[Rasina 2016] Rasina, D.; Otikovs, M.; Leitans, J.; Recacha, R.; Borysov, O.V.; Kanepe-Lapsa, I.; Domraceva, I.; Pantelejevs, T.; Tars, K.; Blackman, M.J.; Jaudzems, K.; Jirgensons, A. Fragment-based discovery of 2-aminoquinazolin-4(3H)-ones as novel class nonpeptidomimetic inhibitors of the plasmepsins I, II, and IV (2016), J. Med. Chem., 59, 374-387 .